Attenuation of cytokine signaling
Janus kinases and signal transducers and activators of transcription:    their roles in cytokine signaling, development and immunoregulation. Robert A Ortmann, et al. Arthritis Res. 2000;2(1):16-32. PMC129988, Figure 4

Attenuation of cytokine signaling. Suppressor of cytokine signaling (SOCS) proteins are induced in response to cytokines and suppress signal transduction in two ways. Some SOCS proteins bind directly to janus kinases (Jaks) and inhibit their catalytic activity, whereas others like cytokine inducible src homology-2 protein (CIS) can bind to activated receptors and prevent docking by signaling intermediates such as the Stats. SHP-1 can either dephosphorylate Jaks or activated receptor subunits, depending upon the pathway activated. Protein inhibitors of activated Stats (PIAS) family members inactivate Stat dimers by an as yet unknown mechanism. Stat dimers are also probably downregulated by degradation and dephosphorylated by unknown mechanisms. The accumulation of STATs in the nucleus could be regulated at the level of nuclear import, nuclear export, or a combination of the two; the mechanisms that control these processes are not well characterized. Finally, molecules like Bcl-6 can bind to consensus Stat binding sites and function as repressors.

Automatic matches of the figure's words to Homo sapiens gene names (unchecked): STAT3, STAT1, STAT5B, JAK1, STAT2, STAT4, STAT5A, PTPN6, SOCS1, TYK2, JAK2, JAK3, BCL6, STAT6, CISH
